4 reactions in ModelSEED biochemistry, ordered through shared intermediates.

1. rxn01211 | 5,10-Methenyltetrahydrofolate 5-hydrolase (decyclizing) | H2O + 5-10-Methenyltetrahydrofolate <=> H+ + 10-Formyltetrahydrofolate | EC 3.5.4.9; dG'0 -0.4 +/- 1.3 kcal/mol (openTECR)
2. rxn03004 | 10-Formyltetrahydrofolate:5'-phosphoribosylglycinamide formyltransferase | 10-Formyltetrahydrofolate + GAR <=> H+ + Tetrahydrofolate + N-Formyl-GAR | EC 2.1.2.2
3. rxn46254 | unnamed reaction | H2O + 5-10-METHENYL-THF-GLU-N <=> H+ + FORMYL-THF-GLU-N | EC 3.5.4.9
4. rxn43869 | unnamed reaction | GAR + FORMYL-THF-GLU-N <=> H+ + N-Formyl-GAR + THF-GLU-N | EC 2.1.2.2

The MetaCyc pathway above is tetrahydrofolate salvage from 5,10-methenyltetrahydrofolate.
Classes: Folate Biosynthesis; Vitamin Biosynthesis; Cofactor, Prosthetic Group, Electron Carrier, and Vitamin Biosynthesis
Contained in: superpathway of tetrahydrofolate biosynthesis and salvage